Curated chemical-gene interactions, Comparative Toxicogenomics Database (part 5 of 12)
Organism: Rattus norvegicus

- [Arsenic affects glutathione metabolic process] which results in decreased abundance of the compound (PMID 36528894)
- [Arsenic Trioxide affects glutathione metabolic process] which results in decreased abundance of the compound, in Kidney (PMID 37689273)
- [Arsenic Trioxide affects glutathione metabolic process] which results in decreased abundance of the compound, in Heart Ventricles, Myocytes, Cardiac, Cells, Cultured (PMID 25144547)
- [Arsenic Trioxide affects glutathione metabolic process] which results in decreased abundance of the compound, in Heart (PMID 28494415)
- [Arsenic Trioxide affects glutathione metabolic process] which results in decreased abundance of the compound, in Myocardium (PMID 32920515)
- [Arsenic Trioxide affects glutathione metabolic process] which results in decreased abundance of the compound, in Serum (PMID 32919218)
- [Arsenic Trioxide affects glutathione metabolic process] which results in increased abundance of the compound, in Hepatocytes, Cells, Cultured (PMID 24634002)
- [Arsenic Trioxide affects glutathione metabolic process] which results in increased abundance of the compound, in Osteoblasts, Cells, Cultured (PMID 27592447)
- [[Arsenic Trioxide results in increased abundance of Arsenic] which affects glutathione metabolic process] which results in decreased abundance of the compound, in PC12 Cells (PMID 37730986)
- [Arsenic Trioxide results in increased glutathione metabolic process] which results in decreased abundance of the compound, in Blood (PMID 26184899)
- [Arsenic Trioxide results in increased glutathione metabolic process] which results in decreased abundance of the compound, in Liver (PMID 26184899)
- [Arsenic Trioxide results in increased glutathione metabolic process] which results in decreased abundance of the compound, in Kidney (PMID 26184899)
- [Arsenic Trioxide results in increased glutathione metabolic process] which results in decreased abundance of the compound, in Heart (PMID 26184899)
- [arsenite affects glutathione metabolic process] which results in decreased abundance of the compound, in Aorta (PMID 34339004)
- [Artemether affects glutathione metabolic process] which results in decreased abundance of the compound, in Uterus (PMID 26811345)
- [Artemether affects glutathione metabolic process] which results in decreased abundance of the compound, in Ovary (PMID 26811345)
- [Artemether, Lumefantrine Drug Combination affects glutathione metabolic process] which results in decreased abundance of the compound, in Uterus (PMID 26811345)
- [Artemether, Lumefantrine Drug Combination affects glutathione metabolic process] which results in decreased abundance of the compound, in Ovary (PMID 26811345)
- [artemisinin affects glutathione metabolic process] which results in decreased abundance of the compound, in Erythrocytes (PMID 24876631)
- [artemisinin affects glutathione metabolic process] which results in decreased abundance of the compound, in Uterus (PMID 24876631)
- [Asbestos, Crocidolite affects glutathione metabolic process] which results in decreased abundance of the compound, in Pleura, Epithelial Cells, Cells, Cultured (PMID 26368632)
- [Ascorbic Acid co-treated with Sesame Oil] inhibits the reaction [[abamectin affects glutathione metabolic process] which results in decreased abundance of the compound], in Liver (PMID 31739238)
- [Ascorbic Acid co-treated with Sesame Oil] inhibits the reaction [[abamectin affects glutathione metabolic process] which results in decreased abundance of the compound], in Brain (PMID 31739238)
- Ascorbic Acid inhibits the reaction [[abamectin affects glutathione metabolic process] which results in decreased abundance of the compound], in Liver (PMID 31739238)
- Ascorbic Acid inhibits the reaction [[abamectin affects glutathione metabolic process] which results in decreased abundance of the compound], in Brain (PMID 31739238)
- Ascorbic Acid inhibits the reaction [[Arsenic affects glutathione metabolic process] which results in decreased abundance of the compound], in Mitochondria, Liver (PMID 24295472)
- Ascorbic Acid inhibits the reaction [[[lead acetate results in increased abundance of Lead] which affects glutathione metabolic process] which results in decreased abundance of the compound], in Cerebellum, Synaptosomes (PMID 32407874)
- Ascorbic Acid inhibits the reaction [[Sodium Benzoate affects glutathione metabolic process] which results in decreased abundance of the compound], in Corpus Striatum (PMID 35187746)
- Ascorbic Acid inhibits the reaction [[Sodium Benzoate affects glutathione metabolic process] which results in decreased abundance of the compound], in Hippocampus (PMID 35187746)
- Ascorbic Acid inhibits the reaction [[Sodium Benzoate affects glutathione metabolic process] which results in decreased abundance of the compound], in Frontal Lobe (PMID 35187746)
- Ascorbic Acid inhibits the reaction [[Sodium Benzoate affects glutathione metabolic process] which results in decreased abundance of the compound], in Cerebellum (PMID 35187746)
- Asian ginseng inhibits the reaction [[Silicon Dioxide results in increased glutathione metabolic process] which results in decreased abundance of the compound], in Liver (PMID 33749107)
- asiatic acid inhibits the reaction [[Streptozocin affects glutathione metabolic process] which results in decreased abundance of the compound], in Plasma (PMID 26286522)
- [[Aspartame co-treated with Methotrexate] results in increased glutathione metabolic process] which results in decreased abundance of the compound, in Neocortex (PMID 25009784)
- [[Aspartame co-treated with Methotrexate] results in increased glutathione metabolic process] which results in decreased abundance of the compound, in Cerebellum (PMID 25009784)
- [[Aspartame co-treated with Methotrexate] results in increased glutathione metabolic process] which results in decreased abundance of the compound, in Mesencephalon (PMID 25009784)
- [[Aspartame co-treated with Methotrexate] results in increased glutathione metabolic process] which results in decreased abundance of the compound, in Pons (PMID 25009784)
- [[Aspartame co-treated with Methotrexate] results in increased glutathione metabolic process] which results in decreased abundance of the compound, in Hippocampus (PMID 25009784)
- [[Aspartame co-treated with Methotrexate] results in increased glutathione metabolic process] which results in decreased abundance of the compound, in Hypothalamus (PMID 25009784)
- [Aspirin affects glutathione metabolic process] which results in decreased abundance of the compound, in Gastric Mucosa (PMID 32295429)
- [[Aspirin co-treated with Carbon Tetrachloride] results in increased glutathione metabolic process] which results in increased abundance of the compound, in Liver (PMID 21360558)
- aspirin eugenol ester inhibits the reaction [[Paraquat affects glutathione metabolic process] which results in decreased abundance of the compound], in Lung (PMID 33592258)
- astaxanthine inhibits the reaction [[thiacloprid affects glutathione metabolic process] which results in decreased abundance of the compound], in Liver (PMID 34564187)
- astaxanthine inhibits the reaction [[thiacloprid affects glutathione metabolic process] which results in decreased abundance of the compound], in Spleen (PMID 34564187)
- astaxanthine inhibits the reaction [[thiacloprid affects glutathione metabolic process] which results in decreased abundance of the compound], in Thymus Gland (PMID 34564187)
- [Atrazine affects glutathione metabolic process] which results in decreased abundance of the compound, in Adrenal Cortex (PMID 27102619)
- [Atrazine affects glutathione metabolic process] which results in decreased abundance of the compound, in Cerebrum (PMID 34994930)
- [Atrazine affects glutathione metabolic process] which results in decreased abundance of the compound, in Hippocampus (PMID 34994930)
- [Atrazine affects glutathione metabolic process] which results in decreased abundance of the compound, in Salivary Glands (PMID 34994930)
- [Atrazine affects glutathione metabolic process] which results in decreased abundance of the compound, in Erythrocytes (PMID 20136348)
- [Atrazine affects glutathione metabolic process] which results in increased abundance of the compound, in Liver (PMID 28882082)
- Atropine inhibits the reaction [[Dichlorvos affects glutathione metabolic process] which results in decreased abundance of the compound], in Liver (PMID 39733793)
- Azithromycin inhibits the reaction [[Acrylamide affects glutathione metabolic process] which results in decreased abundance of the compound], in Cerebral Cortex (PMID 38043637)
- [azo rubin S affects glutathione metabolic process] which results in decreased abundance of the compound, in Blood (PMID 22317828)
- [azo rubin S affects glutathione metabolic process] which results in decreased abundance of the compound, in Liver (PMID 22317828)
- [[azo rubin S co-treated with anethole] affects glutathione metabolic process] which results in decreased abundance of the compound, in Blood (PMID 22317828)
- [[azo rubin S co-treated with anethole] affects glutathione metabolic process] which results in decreased abundance of the compound, in Liver (PMID 22317828)
- baicalin inhibits the reaction [[Streptozocin affects glutathione metabolic process] which results in decreased abundance of the compound], in Skin (PMID 34414639)
- [barium chloride affects glutathione metabolic process] which results in decreased abundance of the compound, in Liver (PMID 26732703)
- basil oil inhibits the reaction [[cyfluthrin affects glutathione metabolic process] which results in decreased abundance of the compound], in Liver (PMID 35126122)
- Bee Venoms inhibits the reaction [[methylmercuric chloride affects glutathione metabolic process] which results in decreased abundance of the compound], in Cerebellum (PMID 34062221)
- [Benzene affects glutathione metabolic process] which results in decreased abundance of the compound, in Plasma (PMID 33749080)
- [Benzo(a)pyrene affects glutathione metabolic process] which results in decreased abundance of the compound, in Lung (PMID 35437857, 36736873)
- [Benzo(a)pyrene affects glutathione metabolic process] which results in increased abundance of the compound, in Testis (PMID 38278498)
- [Benzo(a)pyrene results in increased glutathione metabolic process] which results in decreased abundance of the compound, in Testis (PMID 31568845)
- Berberine inhibits the reaction [[acetamiprid affects glutathione metabolic process] which results in decreased abundance of the compound], in Prosencephalon (PMID 37350525)
- Berberine inhibits the reaction [[acetamiprid affects glutathione metabolic process] which results in decreased abundance of the compound], in Mesencephalon (PMID 37350525)
- Berberine inhibits the reaction [[acetamiprid affects glutathione metabolic process] which results in decreased abundance of the compound], in Rhombencephalon (PMID 37350525)
- Berberine inhibits the reaction [[Bortezomib results in increased glutathione metabolic process] which results in decreased abundance of the compound], in Spinal Cord (PMID 35121005)
- Berberine inhibits the reaction [[Bortezomib results in increased glutathione metabolic process] which results in decreased abundance of the compound], in Sciatic Nerve (PMID 35121005)
- [bergenin co-treated with bisphenol A diglycidyl ether] inhibits the reaction [[Sodium Azide affects glutathione metabolic process] which results in decreased abundance of the compound], in Brain (PMID 36249784)
- bergenin inhibits the reaction [[Cadmium affects glutathione metabolic process] which results in decreased abundance of the compound], in Kidney (PMID 37949422)
- Betaine inhibits the reaction [[amyloid beta-protein (1-42) affects glutathione metabolic process] which results in decreased abundance of the compound], in Brain, Synaptosomes (PMID 38108610)
- Betaine inhibits the reaction [[[Cesium-137 results in increased response to gamma radiation] which results in increased glutathione metabolic process] which results in decreased abundance of the compound], in Liver (PMID 30311401)
- betanin inhibits the reaction [[Doxorubicin affects glutathione metabolic process] which results in decreased abundance of the compound], in Myocytes, Cardiac, Cells, Cultured (PMID 34105389)
- Betulinic Acid inhibits the reaction [[Dimethylnitrosamine affects glutathione metabolic process] which results in decreased abundance of the compound], in Liver (PMID 34472159)
- Betulinic Acid inhibits the reaction [[Dimethylnitrosamine affects glutathione metabolic process] which results in decreased abundance of the compound], in Kidney (PMID 34472159)
- betulin inhibits the reaction [[9,10-Dimethyl-1,2-benzanthracene affects glutathione metabolic process] which results in decreased abundance of the compound], in Mammary Glands, Animal (PMID 33759307)
- betulin inhibits the reaction [[9,10-Dimethyl-1,2-benzanthracene affects glutathione metabolic process] which results in decreased abundance of the compound], in Plasma (PMID 33759307)
- Bezafibrate inhibits the reaction [[3-methylglutaric acid affects glutathione metabolic process] which results in decreased abundance of the compound], in Liver (PMID 32169667)
- [Biotin co-treated with coenzyme Q10] inhibits the reaction [[Aluminum Chloride affects glutathione metabolic process] which results in decreased abundance of the compound], in Brain (PMID 32383521)
- Biotin inhibits the reaction [[Aluminum Chloride affects glutathione metabolic process] which results in decreased abundance of the compound], in Brain (PMID 32383521)
- bisabolol inhibits the reaction [[Isoproterenol results in increased glutathione metabolic process] which results in decreased abundance of the compound], in Plasma (PMID 30088836)
- bisabolol inhibits the reaction [[Isoproterenol results in increased glutathione metabolic process] which results in decreased abundance of the compound], in Heart (PMID 30088836)
- [bisphenol A affects glutathione metabolic process] which results in decreased abundance of the compound, in Liver (PMID 27925325, 30641872, 33315269)
- [bisphenol A affects glutathione metabolic process] which results in decreased abundance of the compound, in Kidney (PMID 30641872, 31091348)
- [bisphenol A affects glutathione metabolic process] which results in decreased abundance of the compound, in Hippocampus (PMID 32153214, 37843661)
- [bisphenol A affects glutathione metabolic process] which results in decreased abundance of the compound, in Brain (PMID 35699857)
- [bisphenol A affects glutathione metabolic process] which results in decreased abundance of the compound, in Heart (PMID 38348715)
- [bisphenol A affects glutathione metabolic process] which results in decreased abundance of the compound, in Cerebral Cortex (PMID 37843661)
- [bisphenol A analog affects glutathione metabolic process] which results in decreased abundance of the compound, in Serum (PMID 35427877)
- [bisphenol A diglycidyl ether co-treated with Hesperidin] inhibits the reaction [[[Sodium Fluoride results in increased abundance of Fluorides] which affects glutathione metabolic process] which results in decreased abundance of the compound], in Brain (PMID 32627286)
- bisphenol A diglycidyl ether inhibits the reaction [7-hydroxycoumarin inhibits the reaction [[Glycerol affects glutathione metabolic process] which results in decreased abundance of the compound]], in Kidney (PMID 34409680)
- bisphenol A diglycidyl ether inhibits the reaction [mangiferin inhibits the reaction [[Methotrexate affects glutathione metabolic process] which results in decreased abundance of the compound]], in Kidney (PMID 36249937)
- bisphenol A promotes the reaction [[NG-Nitroarginine Methyl Ester affects glutathione metabolic process] which results in decreased abundance of the compound], in Kidney (PMID 37718616)
- bisphenol A promotes the reaction [[Streptozocin affects glutathione metabolic process] which results in decreased abundance of the compound], in Testis (PMID 35187753)
- [bisphenol A results in increased glutathione metabolic process] which results in decreased abundance of the compound, in Liver (PMID 30057697)
- [bisphenol A results in increased glutathione metabolic process] which results in decreased abundance of the compound, in Brain (PMID 35648353)
- [bisphenol A results in increased glutathione metabolic process] which results in decreased abundance of the compound, in Hippocampus (PMID 32963736)
- [bisphenol A results in increased glutathione metabolic process] which results in decreased abundance of the compound, in Serum (PMID 32339907)
- [Bleomycin affects glutathione metabolic process] which results in decreased abundance of the compound, in Lung (PMID 26093215)
- [[Blood Glucose deficiency co-treated with Oxygen deficiency] affects glutathione metabolic process] which results in decreased abundance of the compound, in Ileum (PMID 29427784)
- [[boldenone undecylenate results in increased abundance of boldenone] which affects glutathione metabolic process] which results in decreased abundance of the compound, in Prefrontal Cortex (PMID 34719837)
- [[boric acid co-treated with Arsenic Trioxide] results in increased glutathione metabolic process] which results in increased abundance of the compound, in Liver (PMID 26184899)
- [[boric acid co-treated with Arsenic Trioxide] results in increased glutathione metabolic process] which results in increased abundance of the compound, in Brain (PMID 26184899)
- boric acid inhibits the reaction [[Acrylamide results in increased glutathione metabolic process] which results in decreased abundance of the compound], in Blood (PMID 29913234)
- boric acid inhibits the reaction [[Acrylamide results in increased glutathione metabolic process] which results in decreased abundance of the compound], in Kidney (PMID 29913234)
- boric acid inhibits the reaction [[Acrylamide results in increased glutathione metabolic process] which results in decreased abundance of the compound], in Liver (PMID 29913234)
- boric acid inhibits the reaction [[Acrylamide results in increased glutathione metabolic process] which results in decreased abundance of the compound], in Brain (PMID 29913234)
- boric acid inhibits the reaction [[Acrylamide results in increased glutathione metabolic process] which results in decreased abundance of the compound], in Lung (PMID 29913234)
- boric acid inhibits the reaction [[amyloid beta-protein (1-42) affects glutathione metabolic process] which results in decreased abundance of the compound], in Brain, Synaptosomes (PMID 38108610)
- boric acid inhibits the reaction [[Arsenic Trioxide results in increased glutathione metabolic process] which results in decreased abundance of the compound], in Liver (PMID 26184899)
- boric acid inhibits the reaction [[Arsenic Trioxide results in increased glutathione metabolic process] which results in decreased abundance of the compound], in Kidney (PMID 26184899)
- boric acid inhibits the reaction [[Arsenic Trioxide results in increased glutathione metabolic process] which results in decreased abundance of the compound], in Heart (PMID 26184899)
- [Bortezomib results in increased glutathione metabolic process] which results in decreased abundance of the compound, in Spinal Cord (PMID 35121005)
- [Bortezomib results in increased glutathione metabolic process] which results in decreased abundance of the compound, in Sciatic Nerve (PMID 35121005)
- Bosentan inhibits the reaction [[Fluorouracil affects glutathione metabolic process] which results in decreased abundance of the compound], in Heart (PMID 34800596)
- Bosentan inhibits the reaction [[[sodium arsenite results in increased abundance of Arsenic] which affects glutathione metabolic process] which results in decreased abundance of the compound], in Kidney (PMID 33026618)
- Bosentan inhibits the reaction [[[sodium arsenite results in increased abundance of Arsenic] which affects glutathione metabolic process] which results in decreased abundance of the compound], in Liver (PMID 33026618)
- [Botulinum Toxins, Type A affects glutathione metabolic process] which results in decreased abundance of the compound, in Bone and Bones (PMID 29739252)
- [Botulinum Toxins, Type A affects glutathione metabolic process] which results in decreased abundance of the compound, in Bone Marrow (PMID 29739252)
- [brilliant blue affects glutathione metabolic process] which results in decreased abundance of the compound, in Blood (PMID 22317828)
- [brilliant blue affects glutathione metabolic process] which results in decreased abundance of the compound, in Liver (PMID 22317828)
- [Buthionine Sulfoximine affects glutathione metabolic process] which results in decreased abundance of the compound, in Cerebellar Cortex, Interneurons, Cells, Cultured (PMID 24929095)
- [[Buthionine Sulfoximine co-treated with Arsenic Trioxide] affects glutathione metabolic process] which results in decreased abundance of the compound, in Hepatocytes, Cells, Cultured (PMID 24634002)
- Buthionine Sulfoximine inhibits the reaction [[Paraquat affects glutathione metabolic process] which results in increased abundance of the compound], in PC12 Cells (PMID 26598004)
- Buthionine Sulfoximine inhibits the reaction [[[sodium arsenite results in increased abundance of arsenite] which affects glutathione metabolic process] which results in increased abundance of the compound], in Neural Stem Cells (PMID 31272005)
- Buthionine Sulfoximine promotes the reaction [[Arsenic affects glutathione metabolic process] which results in decreased abundance of the compound] (PMID 36528894)
- Buthionine Sulfoximine promotes the reaction [[erastin results in increased glutathione metabolic process] which results in decreased abundance of the compound], in PC12 Cells (PMID 32937103)
- [Buthionine Sulfoximine results in increased glutathione metabolic process] which results in decreased abundance of the compound, in PC12 Cells (PMID 32937103)
- Butyric Acid inhibits the reaction [[sodium arsenite affects glutathione metabolic process] which results in decreased abundance of the compound], in Brain (PMID 23921152)
- [Cacodylic Acid affects glutathione metabolic process] which results in decreased abundance of the compound, in Serum (PMID 32474354)
- [Cacodylic Acid affects glutathione metabolic process] which results in decreased abundance of the compound, in Urinary Bladder (PMID 32474354)
- [Cacodylic Acid affects glutathione metabolic process] which results in decreased abundance of the compound, in Urinary Bladder, Cell Line, Tumor (PMID 32474354)
- [Cadmium affects glutathione metabolic process] which results in decreased abundance of the compound, in Kidney (PMID 37949422, 38255838)
- [Cadmium affects glutathione metabolic process] which results in decreased abundance of the compound, in Kidney, Cell Line, Transformed, Intracellular Space (PMID 39025289)
- [Cadmium affects glutathione metabolic process] which results in decreased abundance of the compound, in Brain (PMID 35316447)
- [Cadmium affects glutathione metabolic process] which results in decreased abundance of the compound, in Liver (PMID 37886005)
- [Cadmium affects glutathione metabolic process] which results in decreased abundance of the compound, in Kidney Tubules, Proximal, Cells, Cultured, Intracellular Space (PMID 38255838)
- [Cadmium affects glutathione metabolic process] which results in increased abundance of the compound, in Liver (PMID 35714484)
- [Cadmium affects glutathione metabolic process] which results in increased abundance of the compound, in Kidney (PMID 36052148)
- [Cadmium Chloride affects glutathione metabolic process] which results in decreased abundance of the compound, in Blood (PMID 29286200)
- [Cadmium Chloride affects glutathione metabolic process] which results in decreased abundance of the compound, in Cerebral Cortex (PMID 32392679)
- [Cadmium Chloride affects glutathione metabolic process] which results in decreased abundance of the compound, in Hippocampus (PMID 34405727)
- [Cadmium Chloride affects glutathione metabolic process] which results in decreased abundance of the compound, in Brain (PMID 30973085)
- Cadmium Chloride affects the reaction [[COL2A1 protein affects glutathione metabolic process] which results in decreased abundance of the compound], in Knee (PMID 26070417)
- [[Cadmium Chloride results in increased abundance of Cadmium] which affects glutathione metabolic process] which results in decreased abundance of the compound, in PC12 Cells (PMID 34767868)
- [[Cadmium Chloride results in increased abundance of Cadmium] which affects glutathione metabolic process] which results in decreased abundance of the compound, in Kidney (PMID 35384154)
- [[Cadmium Chloride results in increased abundance of Cadmium] which affects glutathione metabolic process] which results in decreased abundance of the compound, in Liver (PMID 36718047)
- [[Cadmium Chloride results in increased abundance of Cadmium] which affects glutathione metabolic process] which results in decreased abundance of the compound, in Plasma (PMID 26089033)
- [[Cadmium Chloride results in increased abundance of Cadmium] which affects glutathione metabolic process] which results in decreased abundance of the compound, in Erythrocytes, Membranes (PMID 26089033)
- [Cadmium Chloride results in increased glutathione metabolic process] which results in decreased abundance of the compound, in Cerebellum (PMID 30506660)
- [Cadmium Chloride results in increased glutathione metabolic process] which results in decreased abundance of the compound, in Testis (PMID 30606898)
- [Cadmium Chloride results in increased glutathione metabolic process] which results in decreased abundance of the compound, in Kidney Cortex (PMID 35122928)
- caffeic acid inhibits the reaction [[Ethanol affects glutathione metabolic process] which results in decreased abundance of the compound], in Stomach (PMID 33301711)
- caffeic acid inhibits the reaction [[Valproic Acid results in increased glutathione metabolic process] which results in decreased abundance of the compound], in Kidney (PMID 29968957)
- caffeic acid phenethyl ester inhibits the reaction [[Carrageenan affects glutathione metabolic process] which results in decreased abundance of the compound], in Foot (PMID 34789018)
- caffeic acid phenethyl ester inhibits the reaction [[Dexamethasone affects glutathione metabolic process] which results in decreased abundance of the compound], in Femur (PMID 28363435)
- Caffeine inhibits the reaction [[Dietary Fats affects glutathione metabolic process] which results in decreased abundance of the compound], in Liver (PMID 29249184)
- Calcitriol inhibits the reaction [[Theophylline affects glutathione metabolic process] which results in decreased abundance of the compound], in Skull, Osteoblasts, Cells, Cultured (PMID 26851681)
- [camphene co-treated with geraniol] inhibits the reaction [[nimesulide results in increased glutathione metabolic process] which results in decreased abundance of the compound], in Mitochondria, Liver (PMID 22509279)
- [Camptothecin affects glutathione metabolic process] which results in decreased abundance of the compound, in Heart (PMID 25304969)
- [carbendazim affects glutathione metabolic process] which results in decreased abundance of the compound, in Testis (PMID 33965443)
- [carbendazim affects glutathione metabolic process] which results in decreased abundance of the compound, in Brain (PMID 35513110)
- [carbendazim affects glutathione metabolic process] which results in decreased abundance of the compound, in Liver (PMID 27268782)
- [carbendazim affects glutathione metabolic process] which results in decreased abundance of the compound, in Kidney (PMID 27268782)
- [carbendazim affects glutathione metabolic process] which results in decreased abundance of the compound, in Spleen (PMID 27268782)
- [[carbendazim co-treated with mancozeb] affects glutathione metabolic process] which results in increased abundance of the compound, in Liver (PMID 33217513)
- Carbenoxolone inhibits the reaction [[Ethanol results in increased glutathione metabolic process] which results in decreased abundance of the compound], in Gastric Mucosa (PMID 24337826)
- [Carbimazole affects glutathione metabolic process] which results in decreased abundance of the compound, in Epididymis (PMID 38342389)
- [Carbon Tetrachloride affects glutathione metabolic process] which results in decreased abundance of the compound, in Liver (PMID 23374533, 25410024, 27590029)

Compound: Glutathione (MeSH D005978)
